9-(tetrahydro-2-furyl)-adenine
Ovis aries, Comparative Toxicogenomics Database, MeSH C017759

Interactions in context:
- 9-(tetrahydro-2-furyl)-adenine inhibits the reaction [LHB protein results in increased chemical synthesis of Progesterone] (PMID 22875961)
- 9-(tetrahydro-2-furyl)-adenine inhibits the reaction [LHB protein results in increased phosphorylation of MAPK1 protein] (PMID 22875961)
- 9-(tetrahydro-2-furyl)-adenine inhibits the reaction [LHB protein results in increased phosphorylation of MAPK3 protein] (PMID 22875961)
